Reaction: (2E)-hexadecenoyl-CoA [side 1] + FADH2 [side 2] = R group 6 Coenzyme A homo sapiens [side 1] + FAD [side 2]
Not balanced or not checked. Transport between compartments.
Compounds:
- (2E)-hexadecenoyl-CoA (MNXM1104633; chebi:61526), C37H60N7O17P3S, charge -4, SMILES CCCCCCCCCCCCC/C=C/C(=O)SCCNC(=O)CCNC(=O)[C@H](O)C(C)(C)COP(=O)([O-])OP(=O)([O-])OC[C@H]1O[C@@H](N2C=NC3=C2N=CN=C3N)[C@H](O)[C@@H]1OP(=O)([O-])[O-]
- FADH2 (MNXM1105762; chebi:58307), C27H33N9O15P2, charge -2, SMILES CC1=CC2=C(C=C1C)N(C[C@H](O)[C@H](O)[C@H](O)COP(=O)([O-])OP(=O)([O-])OC[C@H]1O[C@@H](N3C=NC4=C3N=CN=C4N)[C@H](O)[C@@H]1O)C1=C(N2)C(=O)NC(=O)N1
- R group 6 Coenzyme A homo sapiens (MNXM12840; biggM:R6coa_hs)
- FAD (MNXM1364149; chebi:57692), C27H33N9O15P2, charge 0, SMILES CC1=CC2=C(C=C1C)N(C[C@H](O)[C@H](O)[C@H](O)COP(=O)(O)OP(=O)(O)OC[C@H]1O[C@@H](N3C=NC4=C3N=CN=C4N)[C@H](O)[C@@H]1O)C1=NC(=O)NC(=O)C1=N2

The same reaction in each source database:
- BiGG: Flavin adenine dinucleotide oxidized [mitochondrion] + R group 6 Coenzyme A homo sapiens [cytosol] = Trans-Hexadec-2-enoyl-CoA [cytosol] + Flavin adenine dinucleotide reduced [mitochondrion]

Names: R group artificial flux

Source identifiers: BiGG ARTFR61
MetaNetX MNXR96033
